Most recently proposed pathway for synthesis of common tricyclic hapalindole precursor, via a monogeranylated indolenine intermediate, as supported by recent molecular studies
Indole Alkaloids of the Stigonematales (Cyanophyta): Chemical Diversity, Biosynthesis and Biological Activity. Katherine Walton, et al. Mar Drugs. 2016 Apr;14(4):73. PMC4849077, F15

Most recently proposed pathway for synthesis of common tricyclic hapalindole precursor, via a monogeranylated indolenine intermediate, as supported by recent molecular studies []. Subsequent steps to yield other alkaloids would occur via Paths A, B or C as shown in .
